Organism: Oryza sativa subsp. japonica (Rice)

Sub-pathway: NAD(+) from nicotinamide D-ribonucleotide
Step 1 of 1: Nicotinamide/nicotinic acid mononucleotide adenylyltransferase, gene Os02g0814900, UniProt Q0DWH7, EC 2.7.7.1, 2.7.7.18
  beta-nicotinamide D-ribonucleotide + ATP + H(+) = diphosphate + NAD(+) [RHEA:21360]
  nicotinate beta-D-ribonucleotide + ATP + H(+) = deamido-NAD(+) + diphosphate [RHEA:22860]
  Cofactors: a divalent metal cation
  Function: Catalyzes the formation of NAD(+) from nicotinamide mononucleotide (NMN) and ATP. Can also use the deamidated form; nicotinic acid mononucleotide (NaMN) as substrate.
  Evidence for the pathway: by similarity

Sub-pathway: iminoaspartate from L-aspartate (oxidase route)
Step 1 of 1: L-aspartate oxidase, chloroplastic, gene Os02g0134400, UniProt Q6Z836, EC 1.4.3.16
  L-aspartate + O2 = iminosuccinate + H2O2 [RHEA:25876]
  Cofactors: FAD
  Location: Plastid, chloroplast

Sub-pathway: quinolinate from iminoaspartate
Step 1 of 1: Quinolinate synthase, chloroplastic, gene QS (Os12g0290150), UniProt Q2QTL0, EC 2.5.1.72
  iminosuccinate + dihydroxyacetone phosphate = quinolinate + phosphate + 2 H2O + H(+) [RHEA:25888]
  Cofactors: [4Fe-4S] cluster
  Location: Plastid, chloroplast
  Function: Catalyzes the condensation of iminoaspartate with dihydroxyacetone phosphate to form quinolinate.
  Evidence for the pathway: by similarity

Sub-pathway: nicotinate D-ribonucleotide from quinolinate
Step 1 of 1: Nicotinate-nucleotide pyrophosphorylase [carboxylating], chloroplastic, gene Os09g0553600, UniProt Q0IZS0, EC 2.4.2.19
  nicotinate beta-D-ribonucleotide + CO2 + diphosphate = quinolinate + 5-phospho-alpha-D-ribose 1-diphosphate + 2 H(+) [RHEA:12733]
  Location: Plastid, chloroplast
  Function: Involved in the catabolism of quinolinic acid (QA).

Sub-pathway: deamido-NAD(+) from nicotinate D-ribonucleotide
Step 1 of 1: Nicotinamide/nicotinic acid mononucleotide adenylyltransferase, gene Os02g0814900, UniProt Q0DWH7, EC 2.7.7.1, 2.7.7.18
  beta-nicotinamide D-ribonucleotide + ATP + H(+) = diphosphate + NAD(+) [RHEA:21360]
  nicotinate beta-D-ribonucleotide + ATP + H(+) = deamido-NAD(+) + diphosphate [RHEA:22860]
  Cofactors: a divalent metal cation
  Function: Catalyzes the formation of NAD(+) from nicotinamide mononucleotide (NMN) and ATP. Can also use the deamidated form; nicotinic acid mononucleotide (NaMN) as substrate.
  Evidence for the pathway: by similarity

Sub-pathway: NAD(+) from deamido-NAD(+) (L-Gln route)
Step 1 of 1: Glutamine-dependent NAD(+) synthetase, gene Os07g0167100, UniProt Q0D8D4, EC 6.3.5.1
  deamido-NAD(+) + L-glutamine + ATP + H2O = L-glutamate + AMP + diphosphate + NAD(+) + H(+) [RHEA:24384]

Pathway: NAD(+) biosynthesis (cofactor biosynthesis) in Oryza sativa subsp. japonica (Rice).
